MNXR160475: Pyridoxine 5'-phosphate synthase

Reaction: 3-Amino-2-oxopropyl phosphate (MNXM1091748) + 1-deoxy-D-xylulose 5-phosphate (MNXM622) = pyridoxine 5'-phosphate (MNXM454) + phosphate (MNXM9) + 2 H2O (WATER)
Not balanced or not checked.

The same reaction in each source database:
- BiGG PDX5PS2 (Pyridoxine 5'-phosphate synthase): H+ + 2 H2O H2O + Pyridoxine 5'-phosphate + Phosphate = 1-deoxy-D-xylulose 5-phosphate + 3-Amino-2-oxopropyl phosphate
